Organism: Mus musculus
Source: miRTarBase
Content: experimentally tested microRNA to target interactions; genes are those of the organism named

Weak evidence from HITS-CLIP聽, PMID 24038734 (2):
Ankrd69 Hmox1

microRNA: hsa-miR-3679-5p
